Text mining of the figure suggests these Homo sapiens genes: EGF, EGFR, ARHGAP9

Caption: ARHGAP9-mediated regulation of the MAPK signaling pathway in BC. ARHGAP9 associates specifically with ERK2 and p38α via complementarily charged residues within the WW domain of ARHGAP9 and the CD domains of ERK2 and p38α. The binding of EGF to EGFR activates EGFR, which is already overexpressed in BC. Furthermore, the Ras-MAPK pathway is activated through the MAPK/ERK pathway. The increased expression of various upstream kinases (including MEK2 and MKK3, 4 and 6, which interact with ERK2 and p38α, respectively) reduces interaction between ARHGAP9 and ERK2 and p38α in BC. ARHGAP9, Rho GTPase-activating protein 9; BC, bladder cancer.
Paper: A novel tumor suppressing gene, ARHGAP9, is an independent prognostic biomarker for bladder cancer. Xuan-Mei Piao, et al. Oncol Lett. 2020 Jan;19(1):476-486. PMC6924059, F4
Pathway figure: ARHGAP9-mediated regulation of the MAPK signaling pathway in BC
